Relations of Homo sapiens DARS1 in Comparative Toxicogenomics Database, through Pathway Commons
Gene-to-gene relations here were derived automatically, often by joining two papers through a shared chemical. They need not mean that one gene acts on the other.

DARS1 has its state changed by ABCC1 [PMID 12018890, 23052202, 26598702]; AQP9 [PMID 15336539, 16968895, 19100828, 23563754, 25953102, 26598702]; CSF3 [PMID 22940758, 26598702]; SLC2A1 [PMID 17064664, 26598702].
DARS1 is affected by 17beta-hydroxy-17-methylestra-4,9,11-trien-3-one [PMID 17220478]; 5-fluorouracil [PMID 16584549]; Arsenic Trioxide [PMID 25419056, 26598702]; Bisphenol B [PMID 34186270]; FR900359 [PMID 37730182]; Lactic Acid [PMID 30851411]; Resveratrol [PMID 23557933]; acrolein [PMID 32699268, 32845096]; alpha-pinene [PMID 32699268]; aristolochic acid A [PMID 33212167]; benzo[a]pyrene [PMID 27901495]; bisphenol F [PMID 34186270]; cadmium dichloride [PMID 24527689]; carbamazepine [PMID 25979313]; chloropicrin [PMID 26352163]; copper(II) sulfate [PMID 19549813]; dicrotophos [PMID 28302478]; disodium selenite [PMID 18175754]; doxorubicin [PMID 29803840]; folic acid [PMID 21867686]; hydrogen peroxide [PMID 20044591]; ivermectin [PMID 32959892]; methylmercury chloride [PMID 28001369]; ozone [PMID 32699268, 32845096]; paracetamol [PMID 21420995, 29067470, 33387578].
DARS1 is affected by perfluorohexanesulfonic acid [PMID 25812627]; perfluorononanoic acid [PMID 25812627]; perfluorooctanoic acid [PMID 25812627]; phenobarbital [PMID 35881160]; quercetin [PMID 19729006]; ribonucleotide; sodium arsenite [PMID 21925251]; sunitinib [PMID 31533062]; tanespimycin [PMID 31370342]; tert-butyl hydroperoxide [PMID 15336504]; urethane [PMID 28818685]; valproic acid [PMID 23179753]; volatile organic compound [PMID 32699268].
DARS1 is in a complex with NDRG1.